Pathway: coenzyme M biosynthesis
Organism: Methanocella arvoryzae (strain DSM 22066 / NBRC 105507 / MRE50)

Class: Cofactor biosynthesis

Member: Cysteate synthase, gene UNCMA_27800, UniProt Q0W896, EC 2.5.1.76
  O-phospho-L-serine + sulfite + H(+) = L-cysteate + phosphate [RHEA:26486]
  Cofactors: pyridoxal 5'-phosphate
  Function: Specifically catalyzes the beta-elimination of phosphate from L-phosphoserine and the beta-addition of sulfite to the dehydroalanine intermediate to produce L-cysteate.
  Evidence for the pathway: by sequence model
